Type: synthetic organic, approved drug

Targets:
1. COX-1 [PTGS1] (inhibitor, inhibition, non-selective; pKi 3.9; human; PMID 17884974)
2. COX-2 [PTGS2] (inhibitor, inhibition, non-selective; pKi 4.6; human; PMID 17884974)
3. TRPV4 [TRPV4] (inhibitor, inhibition; pIC50 6.5; human; PMID 32051870)

Ligand: paracetamol